NHERF4 (PDZ domain containing 3)
Signalling relations curated in SPIKE. Organism: Homo sapiens.

- Interacts with: GUCY2C (IP) [PMID 11950846]